Krt75 (MGI:MGI:1923500)
GO-CAM causal activity model. Organism: Mus musculus.

Annotated activities:
- Krt75 acts causally upstream of or within hematopoietic progenitor cell differentiation [mutant phenotype: PMID 24029230]
Other statements:
- Krt75 (located in intracellular anatomical structure (part of epidermis)) [direct assay: PMID 16489008]